RPS6KB2 (ribosomal protein S6 kinase, 70kDa, polypeptide 2)
Signalling relations curated in SPIKE. Organism: Homo sapiens.

- Member of: RPS6KB1/2 (family)
- Upstream: ATM regulates (effect not stated) RPS6KB2 by phosphorylation [Matsuoka 2007, PMID 17525332]
- Upstream: MTOR activates (+) RPS6KB2 by phosphorylation [Pende 2004, PMID 15060135]
- Interacts with: RPS6 [PMID 16810323]; COASY [PMID 15589845]; EEF2K [PMID 11500364]